EC 1.5.5.1: electron-transferring-flavoprotein dehydrogenase

Reaction catalysed:
- a ubiquinone + reduced [electron-transfer flavoprotein] = a ubiquinol + oxidized [electron-transfer flavoprotein] + H(+)
Other names: electron transfer flavoprotein-ubiquinone oxidoreductase; ETF dehydrogenase; ETF-QO; ETF-ubiquinone oxidoreductase
Comments:
- Forms part of the mitochondrial electron-transfer system.
Class: Oxidoreductases (EC 1.-.-.-) > Acting on the CH-NH group of donors (EC 1.5.-.-) > With a quinone or similar compound as acceptor (EC 1.5.5.-)
Rhea reactions: a ubiquinone + reduced [electron-transfer flavoprotein] = a ubiquinol + oxidized [electron-transfer flavoprotein] + H(+) (RHEA:24052)
Cofactors recorded on its proteins: [4Fe-4S] cluster (16), FAD (16)

Swiss-Prot proteins (16 in 16 organisms):
- Acinetobacter baylyi (strain ATCC 33305 / BD413 / ADP1): etfD (P94132)
- Arabidopsis thaliana (Mouse-ear cress): ETFQO (O22854)
- Bos taurus (Bovine): ETFDH (Q2KIG0)
- Caenorhabditis elegans: let-721 (Q11190)
- Dictyostelium discoideum (Social amoeba): etfdh (Q54XM6)
- Drosophila melanogaster (Fruit fly): Etf-QO (Q7JWF1)
- Homo sapiens (Human): ETFDH (Q16134)
- Mus musculus (Mouse): Etfdh (Q921G7)
- Oryza sativa subsp. japonica (Rice): Os10g0516300 (Q337B8)
- Paracoccus denitrificans: P55932
- Pongo abelii (Sumatran orangutan) (Pongo pygmaeus abelii): ETFDH (Q5RDD3)
- Pseudomonas aeruginosa (strain ATCC 15692 / DSM 22644 / CIP 104116 / JCM 14847 / LMG 12228 / 1C / PRS 101 / PAO1): PA2953 (Q9HZP5)
- Rattus norvegicus (Rat): Etfdh (Q6UPE1)
- Saccharomyces cerevisiae (strain ATCC 204508 / S288c) (Baker's yeast): CIR2 (Q08822)
- Schizosaccharomyces pombe (strain 972 / ATCC 24843) (Fission yeast): cir2 (P87111)
- Sus scrofa (Pig): ETFDH (P55931)
